Organism: Homo sapiens
Category: Metabolite Pathway / Drug Metabolism

Summary:
Nicotine is a stimulant drug that acts as an agonist at nicotinic acetylcholine receptors. These are ionotropic receptors composed of five homomeric or heteromeric subunits. In the brain, nicotine binds to nicotinic acetylcholine receptors on dopaminergic neurons in the cortico-limbic pathways. This causes the channel to open and allow conductance of multiple cations including sodium, calcium, and potassium. This leads to depolarization, which activates voltage-gated calcium channels and allows more calcium to enter the axon terminal. Calcium stimulates vesicle trafficking towards the plasma membrane and the release of dopamine into the synapse. Dopamine binding to its receptors is responsible the euphoric and addictive properties of nicotine. Nicotine also binds to nicotinic acetylcholine receptors on the chromaffin cells in the adrenal medulla. Binding opens the ion channel allowing influx of sodium, causing depolarization of the cell, which activates voltage-gated calcium channels. Calcium triggers the release of epinephrine from intracellular vesicles into the bloodstream, which causes vasoconstriction, increased blood pressure, increased heart rate, and increased blood sugar.

Reactions:
1. Nicotine + Uridine diphosphate glucuronic acid => Nicotine glucuronide + Uridine 5'-diphosphate; enzyme: UDP-glucuronosyltransferase 1-4 (UGT1A4), UDP-glucuronosyltransferase 1-9 (UGT1A9); EC 2.4.1.17; in Endoplasmic Reticulum Membrane
2. Nicotine => Nornicotine
3. Nornicotine => Norcotinine
4. Nicotine + Oxygen + NADPH + Hydrogen Ion => Water + Nicotine-1'-N-oxide + NADP; enzyme: Dimethylaniline monooxygenase [N-oxide-forming] 3 (FMO3); in Endoplasmic Reticulum Membrane
5. Nicotine => Nicotine imine + Hydrogen Ion; enzyme: Cytochrome P450 2B6 (CYP2B6), Cytochrome P450 2A6 (CYP2A6); EC 1.14.13.-; in Endoplasmic Reticulum Membrane
6. Oxygen + Water + Nicotine imine => Hydrogen Ion + Hydrogen peroxide + Cotinine; enzyme: Aldehyde oxidase (AOX1); in Cytoplasm
7. Cotinine => Cotinine N-oxide
8. Cotinine => 5'-Hydroxycotinine
9. Cotinine + NADH + Oxygen => Norcotinine + Water + Formaldehyde + NAD; enzyme: Cytochrome P450 2A6 (CYP2A6); EC 1.14.13.-; in Endoplasmic Reticulum Membrane
10. Cotinine + Oxygen + NADPH + Hydrogen Ion => Water + Hydroxycotinine + NADP; enzyme: Cytochrome P450 2A6 (CYP2A6); EC 1.14.13.-; in Endoplasmic Reticulum Membrane
11. Hydroxycotinine => trans-3-Hydroxycotinine glucuronide
12. Cotinine + Uridine diphosphate glucuronic acid => Cotinine glucuronide + Uridine 5'-diphosphate; enzyme: UDP-glucuronosyltransferase 1-4 (UGT1A4), UDP-glucuronosyltransferase 1-9 (UGT1A9); EC 2.4.1.17; in Endoplasmic Reticulum Membrane

Regulation:
Activation (+): Nicotinic Acetylcholine Receptor (CHRNA4, CHRNB2) [Cell Membrane]; Nicotine; Nicotine activation of Nicotinic Acetylcholine Receptor
Activation (+): Nicotine; Neuronal acetylcholine receptor 2 (CHRNA3, CHRNB2) [Cell Membrane]; Nicotine activation of Neuronal acetylcholine receptor 2

Linked pathways:
Nicotine activation of Nicotinic Acetylcholine Receptor; Nicotine activation of Neuronal acetylcholine receptor 2

Proteins:
Cytochrome P450 2B6 (CYP2B6, P20813); Cytochrome P450 2A6 (CYP2A6, P11509); Dimethylaniline monooxygenase [N-oxide-forming] 3 (FMO3, P31513); UDP-glucuronosyltransferase 1-9 (UGT1A9, O60656); UDP-glucuronosyltransferase 1-4 (UGT1A4, P22310); Neuronal acetylcholine receptor subunit alpha-4 (CHRNA4, P43681); Neuronal acetylcholine receptor subunit beta-2 (CHRNB2, P17787); Aldehyde oxidase (AOX1, Q06278); Neuronal acetylcholine receptor subunit alpha-3 (CHRNA3, P32297)

Metabolites:
5'-Hydroxycotinine; Cotinine; Cotinine N-oxide; Cotinine glucuronide; Formaldehyde; Hydrogen Ion; Hydrogen peroxide; Hydroxycotinine; NAD; NADH; NADP; NADPH; Nicotine; Nicotine glucuronide; Nicotine imine; Nicotine-1'-N-oxide; Norcotinine; Nornicotine; Oxygen; Uridine 5'-diphosphate; Uridine diphosphate glucuronic acid; Water; trans-3-Hydroxycotinine glucuronide

References:
PMID 19560048, PMID 11006350, PMID 8654418, PMID 9417913, PMID 17531949, PMID 1898728, PMID 1339448, PMID 11434514, PMID 1910331, PMID 15815621, PMID 9409631, PMID 2726448, PMID 2748347, PMID 11470993, PMID 15190123

Pathway: Nicotine Metabolism Pathway (SMP0000628, PW000604)